Curated chemical-gene interactions, Comparative Toxicogenomics Database
Organism: Oryctolagus cuniculus

Interactions in context:
- the compound inhibits the reaction [Glutathione Disulfide results in increased activity of AKR1B10 protein] (PMID 23261715)
- the compound inhibits the reaction [[GAPDH protein co-treated with NAD co-treated with Glyceraldehyde 3-Phosphate co-treated with Glutathione] results in increased reduction of sodium arsenite analog] (PMID 15788719)

Compound: NADP (MeSH D009249)
